Pathway figure: Revealing the Hypoglycemic Effects and Mechanism of GABA-Rich Germinated Adzuki Beans on T2DM Mice by Untargeted Serum Metabolomics
Paper: Revealing the Hypoglycemic Effects and Mechanism of GABA-Rich Germinated Adzuki Beans on T2DM Mice by Untargeted Serum Metabolomics. Xiujie Jiang, et al. Front Nutr. 2021;8:791191. PMC8712313, F5

Caption: Metabolic pathway enrichment of differential metabolites in the serum of T2DM mice. (A) Each colored spot represents a metabolic pathway, such as (a) Tryptophan metabolism, (b) Glycerophospholipid metabolism, (c) Sphingolipid metabolism, (d) Glycine, serine, and threonine metabolism, (e) Ether lipid metabolism, (f) Steroid hormone biosynthesis. Color gradient represents the p-value size (orange: higher p-values and purple: lower p-values), and circle size represents the rank of pathway impact score (the larger the circle: higher impact score, and the smaller the circle: lower impact score). (B) Pathway of “Tryptophan metabolism.” (C) Pathway of “Glycerophospholipid metabolism.”
